thioredoxin pathway
Source: HumanCyc, through Pathway Commons. Organism: Homo sapiens.
The pairs below are inferred automatically from reactions and complexes. Any citations are for those, not for the pair itself.

Relations between its molecules:
- acceptor is used to produce hydrogen donor [PMID 423207, 1976062, 8301571, 14004224, 14257634, 15734728].

Genes (0): 
Small molecules (2): acceptor; hydrogen donor